MNXR170651: reaction in the MetaNetX namespace

Reaction: (12R-hydroxy-9Z-octadecenoyl)-sn-glycero-3-phosphocholine + CoA = sn-glycerol 3-phosphocholine + (12R)-hydroxy-(9Z)-octadecenoyl-CoA
Not balanced or not checked.
Compounds:
- (12R-hydroxy-9Z-octadecenoyl)-sn-glycero-3-phosphocholine (MNXM1089279; chebi:140446), C8H18NO6P*2, charge 0, SMILES [*]OC[C@H](COP(=O)([O-])OCC[N+](C)(C)C)O[*]
- CoA (MNXM727276; chebi:57287), C21H32N7O16P3S, charge -4, SMILES CC(C)(COP(=O)([O-])OP(=O)([O-])OC[C@H]1O[C@@H](N2C=NC3=C2N=CN=C3N)[C@H](O)[C@@H]1OP(=O)([O-])[O-])[C@@H](O)C(=O)NCCC(=O)NCCS
- sn-glycerol 3-phosphocholine (MNXM1369256; chebi:16870), C8H20NO6P, charge 0, SMILES C[N+](C)(C)CCOP(=O)([O-])OC[C@H](O)CO
- (12R)-hydroxy-(9Z)-octadecenoyl-CoA (MNXM147608; chebi:139559), C39H64N7O18P3S, charge -4, SMILES CCCCCC[C@@H](O)C/C=C\CCCCCCCC(=O)SCCNC(=O)CCNC(=O)[C@H](O)C(C)(C)COP(=O)([O-])OP(=O)([O-])OC[C@H]1O[C@@H](N2C=NC3=C2N=CN=C3N)[C@H](O)[C@@H]1OP(=O)([O-])[O-]

The same reaction in each source database:
- Rhea 56156: (12R)-hydroxy-(9Z)-octadecenoyl-CoA + sn-glycerol 3-phosphocholine = (12R-hydroxy-9Z-octadecenoyl)-sn-glycero-3-phosphocholine + CoA
